Carbon fixation pathways in prokaryotes
KEGG reference pathway map00720
Class: Metabolism > Energy metabolism

Carbon fixation is an important pathway for autotrophs living in various environments. Plants and cyanobacteria fix CO2 as organic compounds using solar energy mainly by the reductive pentose phosphate cycle (also called Calvin cycle, Calvin-Benson cycle, or Calvin-Benson-Bassham cycle). There are, at least, five additional carbon fixation pathways known to exist in autotrophic bacteria and archaea, which differ in reducing compounds, energy source, and oxygen sensitivity of enzymes. (i) The reductive citric acid cycle (Arnon-Buchanan cycle) is found in microaerophiles and anaerobes, such as green sulfur bacteria. In one complete turn of this cycle, four molecules of CO2 are fixed by the enzymes that are sensitive to oxygen, resulting in the production of one molecule of oxaloacetate, which is itself an intermediate of the cycle. (ii) The reductive acetyl-CoA pathway (Wood-Ljungdahl pathway) is found in strictly anaerobic bacteria and archaea (Proteobacteria, Planctomycetes, Spirochaetes, and Euryarchaeota), some of which are methane-forming. A bifunctional enzyme, carbon monoxide dehydrogenase/acetyl-CoA synthase, catalyzes the reactions from CO2 to CO and from CO2 to a methyl group, and then to generate acetyl-CoA. (iii) The 3-hydroxypropionate bicycle is found in some green non-sulphur bacteria of the family Chloroflexaceae. In one complete turn of this bicycle, three molecules of bicarbonate are converted into one molecule of pyruvate. In addition, this bicycle provides the secondary benefit of useful intermediates for biosynthesis: acetyl-CoA, glyoxylate, and succinyl-CoA. (iv) The hydroxypropionate-hydroxybutyrate cycle is found in aerobic Crenarchaeota, Acidianus, Metallosphaera, and Sulfolobales. Some of the intermediates and the carboxylation reactions are the same as in the 3-hydroxypropionate bicycle. One complete turn of this cycle generates two molecules of acetyl-CoA, one of which is reutilized in the the cycle and the other is removed for cell material biosynthesis. (v) The dicarboxylate-hydroxybutyrate cycle was named after its intermediates: succinate (a kind of dicarboxylate) and hydroxybutyrate. This cycle has been found only in Ignicoccus hospitals, a strictly anaerobic hyperthermophilic archaea. Recent genome study suggests that this cycle may exist in Desulfurococcales (to which Ignicoccus belongs) and Thermoproteales (a taxon close to the origin of archaea). The first half of the cycle, from acetyl-CoA to succinate-CoA, corresponds to the reductive citric acid cycle and the latter half of the cycle, from succinate-CoA to two molecules of acetyl-CoA, corresponds to the hydroxypropionate-hydroxybutyrate cycle.

3-Hydroxypropionate bi-cycle (module M00376):
1) Acetyl-CoA => Malonyl-CoA. Reaction R00742: ATP + Acetyl-CoA + HCO3- <=> ADP + Orthophosphate + Malonyl-CoA [EC 6.4.1.2]. Catalysed by acetyl-CoA carboxylase, biotin carboxylase subunit (accC, K01961); acetyl-CoA carboxylase carboxyl transferase subunit alpha (accA, K01962); acetyl-CoA carboxylase carboxyl transferase subunit beta (accD, K01963); acetyl-CoA/propionyl-CoA carboxylase (K01964); acetyl-CoA carboxylase biotin carboxyl carrier protein (accB, bccP, K02160); acetyl-CoA/propionyl-CoA carboxylase (K15036); biotin carboxyl carrier protein (K15037); acetyl-CoA/propionyl-CoA carboxylase (K18603); acetyl-CoA/propionyl-CoA carboxylase (K18604); biotin carboxyl carrier protein (K18605). Genes: Arabidopsis CAC2, CAC3, accD, BCCP2, CAC1; E. coli accC, accA, accD, accB.
2) Malonyl-CoA => 3-Oxopropanoate. Reaction R00740: 3-Oxopropanoate + CoA + NADP+ <=> Malonyl-CoA + NADPH + H+ [EC 1.2.1.75]. Catalysed by malonyl-CoA reductase / 3-hydroxypropionate dehydrogenase (NADP+) (mcr, K14468); malonyl-CoA/succinyl-CoA reductase (NADPH) (K15017).
3) 3-Oxopropanoate => 3-Hydroxypropanoate. Reaction R09289: 3-Hydroxypropanoate + NADP+ <=> 3-Oxopropanoate + NADPH + H+ [EC 1.1.1.298, 1.1.1.-]. Catalysed by malonyl-CoA reductase / 3-hydroxypropionate dehydrogenase (NADP+) (mcr, K14468); 3-hydroxypropionate dehydrogenase (NADP+) (K15039); malonic semialdehyde reductase (K18602).
4) 3-Hydroxypropanoate => 3-Hydroxypropionyl-CoA. Reaction R09286: 3-Hydroxypropionyl-CoA + Diphosphate + AMP <=> 3-Hydroxypropanoate + CoA + ATP [EC 6.2.1.36]. Catalysed by acrylyl-CoA reductase (NADPH) / 3-hydroxypropionyl-CoA dehydratase / 3-hydroxypropionyl-CoA synthetase (K14469); 3-hydroxypropionyl-coenzyme A synthetase (K15018).
5) 3-Hydroxypropionyl-CoA => Propenoyl-CoA. Reaction R03045: 3-Hydroxypropionyl-CoA <=> Propenoyl-CoA + H2O [EC 4.2.1.116, 4.2.1.17, 4.2.1.-]. Catalysed by acrylyl-CoA reductase (NADPH) / 3-hydroxypropionyl-CoA dehydratase / 3-hydroxypropionyl-CoA synthetase (K14469); 3-hydroxypropionyl-coenzyme A dehydratase (K15019).
6) Propenoyl-CoA => Propanoyl-CoA. Reaction R00919: Propanoyl-CoA + NADP+ <=> Propenoyl-CoA + NADPH + H+ [EC 1.3.1.84, 1.3.1.-]. Catalysed by acrylyl-CoA reductase (NADPH) / 3-hydroxypropionyl-CoA dehydratase / 3-hydroxypropionyl-CoA synthetase (K14469); acryloyl-coenzyme A reductase (K15020).
7) Propanoyl-CoA => (S)-Methylmalonyl-CoA. Reaction R01859: ATP + Propanoyl-CoA + HCO3- <=> ADP + Orthophosphate + (S)-Methylmalonyl-CoA [EC 6.4.1.3]. Catalysed by acetyl-CoA/propionyl-CoA carboxylase (K01964); acetyl-CoA/propionyl-CoA carboxylase (K15036); biotin carboxyl carrier protein (K15037); propionyl-CoA carboxylase (K15052); acetyl-CoA/propionyl-CoA carboxylase (K18603); acetyl-CoA/propionyl-CoA carboxylase (K18604); biotin carboxyl carrier protein (K18605).
8) (S)-Methylmalonyl-CoA => (R)-Methylmalonyl-CoA. Reaction R02765: (R)-Methylmalonyl-CoA <=> (S)-Methylmalonyl-CoA [EC 5.1.99.1]. Catalysed by methylmalonyl-CoA/ethylmalonyl-CoA epimerase (MCEE, epi, K05606). Genes: human MCEE.
9) Reaction R00833: (R)-Methylmalonyl-CoA <=> Succinyl-CoA [EC 5.4.99.2]. Catalysed by methylmalonyl-CoA mutase (MUT, K01847); methylmalonyl-CoA mutase, N-terminal domain (mcmA1, K01848); methylmalonyl-CoA mutase, C-terminal domain (mcmA2, K01849). Genes: human MMUT; E. coli scpA.
10) Succinyl-CoA => Succinate. Reaction R00406: Succinyl-CoA + (S)-Malate <=> Succinate + L-Malyl-CoA [EC 2.8.3.22]. Catalysed by succinyl-CoA:(S)-malate CoA-transferase subunit A (smtA1, K14471); succinyl-CoA:(S)-malate CoA-transferase subunit B (smtB, K14472).
11) Succinate <=> Fumarate. Reaction R02164: Quinone + Succinate <=> Hydroquinone + Fumarate [EC 1.3.5.1]. Catalysed by succinate dehydrogenase flavoprotein subunit (frdA, fdrA, K00233); succinate dehydrogenase flavoprotein subunit (sdhA, frdA, K00239); succinate dehydrogenase iron-sulfur subunit (sdhB, frdB, K00240); succinate dehydrogenase cytochrome b subunit (sdhC, frdC, K00241); succinate dehydrogenase membrane anchor subunit (sdhD, frdD, K00242); succinate dehydrogenase flavoprotein subunit (frdA, K00244); succinate dehydrogenase iron-sulfur subunit (frdB, K00245); succinate dehydrogenase subunit C (frdC, K00246); succinate dehydrogenase subunit D (frdD, K00247); succinate dehydrogenase subunit D (sdhD, frdD, K18859); succinate dehydrogenase subunit D (sdhD, frdD, K18860); succinate dehydrogenase iron-sulfur subunit (frdB, fdrB, K25995); succinate dehydrogenase subunit C (frdC, fdrC, K25996). Genes: E. coli sdhA, sdhB, sdhC, sdhD, frdA, frdB, frdC, frdD.
12) Fumarate <=> (S)-Malate. Reaction R01082: (S)-Malate <=> Fumarate + H2O [EC 4.2.1.2]. Catalysed by fumarate hydratase D (fumD, K01675); fumarate hydratase, class I (fumA, fumB, K01676); fumarate hydratase subunit alpha (fumA, K01677); fumarate hydratase subunit beta (fumB, K01678); fumarate hydratase, class II (fumC, FH, K01679); fumarate hydratase E (fumE, K01774). Genes: human FH; budding yeast FUM1; Arabidopsis FUM1, FUM2; E. coli fumD, fumA, fumB, fumC, fumE.
13) (S)-Malate => L-Malyl-CoA. Reaction R00406 (smtA1, smtB), as in step 10 of module M00376.
14) Reaction R00473: L-Malyl-CoA <=> Acetyl-CoA + Glyoxylate [EC 4.1.3.24]. Catalysed by malyl-CoA/(S)-citramalyl-CoA lyase (mcl, K08691).
15) From the product of step 6: Propanoyl-CoA => L-erythro-3-Methylmalyl-CoA. Reaction R00934: Propanoyl-CoA + Glyoxylate <=> L-erythro-3-Methylmalyl-CoA [EC 4.1.3.24]. Catalysed by malyl-CoA/(S)-citramalyl-CoA lyase (mcl, K08691).
16) L-erythro-3-Methylmalyl-CoA => 2-Methylfumaryl-CoA. Reaction R05076: L-erythro-3-Methylmalyl-CoA <=> 2-Methylfumaryl-CoA + H2O [EC 4.2.1.148]. Catalysed by 2-methylfumaryl-CoA hydratase (mch, mcd, K14449).
17) Reaction R09283: 2-Methylfumaryl-CoA <=> 3-Methylfumaryl-CoA [EC 5.4.1.3]. Catalysed by 2-methylfumaryl-CoA isomerase (mct, K14470).
18) 3-Methylfumaryl-CoA => (3S)-Citramalyl-CoA. Reaction R09282: 3-Methylfumaryl-CoA + H2O <=> (3S)-Citramalyl-CoA [EC 4.2.1.153]. Catalysed by 3-methylfumaryl-CoA hydratase (meh, K09709).
19) Reaction R00237: (3S)-Citramalyl-CoA <=> Acetyl-CoA + Pyruvate [EC 4.1.3.25]. Catalysed by malyl-CoA/(S)-citramalyl-CoA lyase (mcl, K08691).

Hydroxypropionate-hydroxybutylate cycle (module M00375):
1) Acetyl-CoA => Malonyl-CoA. Reaction R00742 (accC, accA, accD, acetyl-CoA/propionyl-CoA carboxylase, accB, biotin carboxyl carrier protein), as in step 1 of module M00376.
2) Malonyl-CoA => 3-Oxopropanoate. Reaction R00740 (mcr, malonyl-CoA/succinyl-CoA reductase (NADPH)), as in step 2 of module M00376.
3) 3-Oxopropanoate => 3-Hydroxypropanoate. Reaction R09289 (mcr, 3-hydroxypropionate dehydrogenase (NADP+), malonic semialdehyde reductase), as in step 3 of module M00376.
4) 3-Hydroxypropanoate => 3-Hydroxypropionyl-CoA. Reaction R09286 (acrylyl-CoA reductase (NADPH) / 3-hydroxypropionyl-CoA dehydratase / 3-hydroxypropionyl-CoA synthetase, 3-hydroxypropionyl-coenzyme A synthetase), as in step 4 of module M00376.
5) 3-Hydroxypropionyl-CoA => Propenoyl-CoA. Reaction R03045 (acrylyl-CoA reductase (NADPH) / 3-hydroxypropionyl-CoA dehydratase / 3-hydroxypropionyl-CoA synthetase, 3-hydroxypropionyl-coenzyme A dehydratase), as in step 5 of module M00376.
6) Propenoyl-CoA => Propanoyl-CoA. Reaction R00919 (acrylyl-CoA reductase (NADPH) / 3-hydroxypropionyl-CoA dehydratase / 3-hydroxypropionyl-CoA synthetase, acryloyl-coenzyme A reductase), as in step 6 of module M00376.
7) Propanoyl-CoA => (S)-Methylmalonyl-CoA. Reaction R01859 (acetyl-CoA/propionyl-CoA carboxylase, biotin carboxyl carrier protein, propionyl-CoA carboxylase), as in step 7 of module M00376.
8) (S)-Methylmalonyl-CoA => (R)-Methylmalonyl-CoA. Reaction R02765 (MCEE), as in step 8 of module M00376.
9) (R)-Methylmalonyl-CoA => Succinyl-CoA. Reaction R00833 (MUT, mcmA1, mcmA2), as in step 9 of module M00376.
10) Succinyl-CoA => Succinate semialdehyde. Reaction R09280: Succinyl-CoA + NADPH + H+ <=> Succinate semialdehyde + NADP+ + CoA [EC 1.2.1.76]. Catalysed by malonyl-CoA/succinyl-CoA reductase (NADPH) (K15017); succinyl-CoA reductase (K15038).
11) Succinate semialdehyde => 4-Hydroxybutanoic acid. Reaction R09281: 4-Hydroxybutanoic acid + NADP+ <=> Succinate semialdehyde + H+ + NADPH [EC 1.1.1.-]. Catalysed by succinate semialdehyde reductase (NADPH) (K14465).
12) 4-Hydroxybutanoic acid => 4-Hydroxybutyryl-CoA. Reaction R09279: 4-Hydroxybutanoic acid + ATP + CoA <=> 4-Hydroxybutyryl-CoA + AMP + Diphosphate [EC 6.2.1.40]. Catalysed by 4-hydroxybutyrate---CoA ligase (AMP-forming) (K14466); 4-hydroxybutyrate---CoA ligase (AMP-forming) (4hbl, K14467); 4-hydroxybutyrate---CoA ligase (AMP-forming) (K18861); 4-hydroxybutyrate---CoA ligase (AMP-forming) (K25774).
13) 4-Hydroxybutyryl-CoA => Crotonoyl-CoA. Reaction R10782: 4-Hydroxybutyryl-CoA <=> Crotonoyl-CoA + H2O [EC 4.2.1.120]. Catalysed by 4-hydroxybutyryl-CoA dehydratase / vinylacetyl-CoA-Delta-isomerase (abfD, K14534).
14) Crotonoyl-CoA => (S)-3-Hydroxybutanoyl-CoA. Reaction R03026: (S)-3-Hydroxybutanoyl-CoA <=> Crotonoyl-CoA + H2O [EC 4.2.1.150, 4.2.1.17]. Catalysed by enoyl-CoA hydratase / 3-hydroxyacyl-CoA dehydrogenase (K15016).
15) (S)-3-Hydroxybutanoyl-CoA => Acetoacetyl-CoA. Reaction R01975: (S)-3-Hydroxybutanoyl-CoA + NAD+ <=> Acetoacetyl-CoA + NADH + H+ [EC 1.1.1.35]. Catalysed by enoyl-CoA hydratase / 3-hydroxyacyl-CoA dehydrogenase (K15016).
16) Acetoacetyl-CoA => Acetyl-CoA. Reaction R00238: 2 Acetyl-CoA <=> CoA + Acetoacetyl-CoA [EC 2.3.1.16, 2.3.1.9]. Catalysed by acetyl-CoA C-acetyltransferase (ACAT, atoB, K00626). Genes: human ACAT1, ACAT2; budding yeast ERG10; Arabidopsis AACT1, ACAT2; E. coli atoB, yqeF.

Reductive citrate cycle (Arnon-Buchanan cycle) (module M00173):
1) Acetyl-CoA => Pyruvate. Reaction R01196: 2 Reduced ferredoxin + Acetyl-CoA + CO2 + 2 H+ <=> 2 Oxidized ferredoxin + Pyruvate + CoA [EC 1.2.7.1, 1.2.7.11]. Catalysed by pyruvate ferredoxin oxidoreductase alpha subunit (porA, K00169); pyruvate ferredoxin oxidoreductase beta subunit (porB, K00170); pyruvate ferredoxin oxidoreductase delta subunit (porD, K00171); pyruvate ferredoxin oxidoreductase gamma subunit (porC, porG, K00172); 2-oxoglutarate/2-oxoacid ferredoxin oxidoreductase subunit alpha (korA, oorA, K00174); 2-oxoglutarate/2-oxoacid ferredoxin oxidoreductase subunit beta (korB, oorB, K00175); 2-oxoisovalerate/pyruvate ferredoxin oxidoreductase gamma subunit (vorG, porG, K00189); pyruvate-ferredoxin/flavodoxin oxidoreductase (por, nifJ, K03737). Genes: E. coli ydbK. Alternatively: Reaction R10866: Pyruvate + CoA + Oxidized flavodoxin <=> Acetyl-CoA + CO2 + Reduced flavodoxin [EC 1.2.8.1, 1.2.7.-]. Catalysed by pyruvate-ferredoxin/flavodoxin oxidoreductase (por, nifJ, K03737); pyruvate synthase (flavodoxin) subunit A (porA, K28726); pyruvate synthase (flavodoxin) subunit B (porB, K28727); pyruvate synthase (flavodoxin) subunit C (porC, K28728); pyruvate synthase (flavodoxin) subunit D (porD, K28729). Genes: E. coli ydbK.
2) Pyruvate => Phosphoenolpyruvate. Reaction R00199: ATP + Pyruvate + H2O <=> AMP + Phosphoenolpyruvate + Orthophosphate [EC 2.7.9.2]. Catalysed by pyruvate, water dikinase (pps, ppsA, K01007). Genes: E. coli ppsA. Alternatively: Reaction R00206: ATP + Pyruvate + Orthophosphate <=> AMP + Phosphoenolpyruvate + Diphosphate [EC 2.7.9.1]. Catalysed by pyruvate, orthophosphate dikinase (ppdK, K01006). Genes: Arabidopsis PPDK.
3) Phosphoenolpyruvate => Oxaloacetate. Reaction R00345: Orthophosphate + Oxaloacetate <=> H2O + Phosphoenolpyruvate + CO2 [EC 4.1.1.31]. Catalysed by phosphoenolpyruvate carboxylase (ppc, K01595). Genes: Arabidopsis PPC1, PPC4, PPC2, PPC3; E. coli ppc.
- Alternative to steps 2-3: Pyruvate => Oxaloacetate. Reaction R00344: ATP + Pyruvate + HCO3- <=> ADP + Orthophosphate + Oxaloacetate [EC 6.4.1.1]. Catalysed by pyruvate carboxylase (PC, pyc, K01958); pyruvate carboxylase subunit A (pycA, K01959); pyruvate carboxylase subunit B (pycB, K01960). Genes: human PC; budding yeast PYC2, PYC1.
4) Oxaloacetate => (S)-Malate. Reaction R00342: (S)-Malate + NAD+ <=> Oxaloacetate + NADH + H+ [EC 1.1.1.299, 1.1.1.37]. Catalysed by malate dehydrogenase (mdh, K00024). Genes: E. coli mdh.
5) (S)-Malate <=> Fumarate. Reaction R01082 (fumD, fumA, fumB, fumC, fumE), as in step 12 of module M00376.
6) Fumarate <=> Succinate. Reaction R02164 (frdA, sdhA, sdhB, sdhC, sdhD, frdB, frdC, frdD), as in step 11 of module M00376. Alternatively: Reaction R00402: Succinate + NAD+ <=> Fumarate + NADH + H+ [EC 1.3.1.6]. Catalysed by NADH-dependent fumarate reductase subunit A (frdA, K18556); NADH-dependent fumarate reductase subunit B (frdB, K18557); NADH-dependent fumarate reductase subunit C (frdC, K18558); NADH-dependent fumarate reductase subunit D (frdD, K18559); NADH-dependent fumarate reductase subunit E (frdE, K18560); fumarate reductase (NADH) (frd, K28482).
7) Succinate => Succinyl-CoA. Reaction R00405: ATP + Succinate + CoA <=> ADP + Orthophosphate + Succinyl-CoA [EC 6.2.1.5]. Catalysed by succinyl-CoA synthetase alpha subunit (sucD, K01902); succinyl-CoA synthetase beta subunit (sucC, K01903). Genes: E. coli sucD, sucC.
8) Succinyl-CoA => 2-Oxoglutarate. Reaction R01197: 2 Reduced ferredoxin + Succinyl-CoA + CO2 + 2 H+ <=> 2 Oxidized ferredoxin + 2-Oxoglutarate + CoA [EC 1.2.7.11, 1.2.7.3]. Catalysed by 2-oxoglutarate/2-oxoacid ferredoxin oxidoreductase subunit alpha (korA, oorA, K00174); 2-oxoglutarate/2-oxoacid ferredoxin oxidoreductase subunit beta (korB, oorB, K00175); 2-oxoglutarate ferredoxin oxidoreductase subunit delta (korD, oorD, K00176); 2-oxoglutarate ferredoxin oxidoreductase subunit gamma (korC, oorC, K00177).
9) 2-Oxoglutarate => Isocitrate. Reaction R00267: Isocitrate + NADP+ <=> 2-Oxoglutarate + CO2 + NADPH + H+ [EC 1.1.1.42]. Catalysed by isocitrate dehydrogenase (IDH1, IDH2, K00031). Genes: human IDH1, IDH2; budding yeast IDP1, IDP2, IDP3; Arabidopsis ICDH, cICDH, AT5G14590; E. coli icd.
10) Isocitrate => cis-Aconitate. Reaction R01900: Isocitrate <=> cis-Aconitate + H2O [EC 4.2.1.3]. Catalysed by aconitate hydratase (ACO, K01681); aconitate hydratase 2 / 2-methylisocitrate dehydratase (acnB, K01682); aconitate hydratase A / 2-methylisocitrate dehydratase (acnA, K27802). Genes: human ACO1, ACO2; budding yeast ACO1; Arabidopsis ACO3, ACO2, ACO1; E. coli acnB, acnA.
11) cis-Aconitate => Citrate. Reaction R01325: Citrate <=> cis-Aconitate + H2O [EC 4.2.1.3]. Catalysed by aconitate hydratase (ACO, K01681); aconitate hydratase 2 / 2-methylisocitrate dehydratase (acnB, K01682); aconitate hydratase A / 2-methylisocitrate dehydratase (acnA, K27802). Genes: human ACO1, ACO2; budding yeast ACO1; Arabidopsis ACO3, ACO2, ACO1; E. coli acnB, acnA.
12) Citrate => (3S)-Citryl-CoA. Reaction R01322: ATP + Citrate + CoA <=> ADP + Orthophosphate + (3S)-Citryl-CoA [EC 6.2.1.18]. Catalysed by citryl-CoA synthetase large subunit (ccsA, K15232); citryl-CoA synthetase small subunit (ccsB, K15233).
13) (3S)-Citryl-CoA => Oxaloacetate + Acetyl-CoA. Reaction R00354: (3S)-Citryl-CoA <=> Acetyl-CoA + Oxaloacetate [EC 4.1.3.34]. Catalysed by citryl-CoA lyase (ccl, K15234).
- Alternative to steps 12-13: Citrate => Acetyl-CoA. Reaction R00352: ATP + Citrate + CoA <=> ADP + Orthophosphate + Acetyl-CoA + Oxaloacetate [EC 2.3.3.8]. Catalysed by ATP citrate (pro-S)-lyase (ACLY, K01648); ATP-citrate lyase alpha-subunit (aclA, K15230); ATP-citrate lyase beta-subunit (aclB, K15231). Genes: human ACLY; Arabidopsis ACLA-3, ACLA-1, ACLA-2, ACLB-1, ACLB-2.

Reductive acetyl-CoA pathway (Wood-Ljungdahl pathway) (module M00377):
1) CO2 => CO. Reaction R07157: CO + H2O + 2 Oxidized ferredoxin <=> CO2 + 2 Reduced ferredoxin + 2 H+ [EC 1.2.7.4]. Catalysed by anaerobic carbon-monoxide dehydrogenase iron sulfur subunit (cooF, K00196); anaerobic carbon-monoxide dehydrogenase catalytic subunit (cooS, acsA, K00198).
2) From the substrate of step 1: CO2 => Formate. Reaction R00134: Formate + NADP+ <=> CO2 + NADPH + H+ [EC 1.17.1.10]. Catalysed by formate dehydrogenase (NADP+) alpha subunit (fdhA, K05299); formate dehydrogenase (NADP+) beta subunit (fdhB, K15022). Alternatively: Reaction R12754: CO2 + Hydrogen <=> Formate [EC 1.17.98.5, 1.17.98.-]. Catalysed by formate dehydrogenase (hydrogenase) / hydrogen-dependent carbon dioxide reductase (fdhF, K22015); iron hydrogenase HydA2 (hydA2, K25123); FeS-containing electron transfer protein (hycB, K25124). Genes: E. coli fdhF.
3) Formate + Tetrahydrofolate => 10-Formyltetrahydrofolate. Reaction R00943: Tetrahydrofolate + Formate + ATP <=> ADP + Orthophosphate + 10-Formyltetrahydrofolate [EC 6.3.4.3]. Catalysed by formate--tetrahydrofolate ligase (fhs, K01938). Genes: Arabidopsis THFS.
4) 10-Formyltetrahydrofolate => 5,10-Methenyltetrahydrofolate. Reaction R01655: 5,10-Methenyltetrahydrofolate + H2O <=> 10-Formyltetrahydrofolate + H+ [EC 3.5.4.9]. Catalysed by methylenetetrahydrofolate dehydrogenase (NADP+) / methenyltetrahydrofolate cyclohydrolase (folD, K01491); methenyltetrahydrofolate cyclohydrolase (fchA, K01500). Genes: Arabidopsis AT2G38660, AT3G12290, AT4G00600, EMB3127; E. coli folD.
5) 5,10-Methenyltetrahydrofolate => 5,10-Methylenetetrahydrofolate. Reaction R01220: 5,10-Methylenetetrahydrofolate + NADP+ <=> 5,10-Methenyltetrahydrofolate + NADPH [EC 1.5.1.5]. Catalysed by methylenetetrahydrofolate dehydrogenase (NADP+) / methenyltetrahydrofolate cyclohydrolase (folD, K01491). Genes: Arabidopsis AT2G38660, AT3G12290, AT4G00600, EMB3127; E. coli folD.
6) 5,10-Methylenetetrahydrofolate => 5-Methyltetrahydrofolate. Reaction R07168: 5-Methyltetrahydrofolate + NAD+ <=> 5,10-Methylenetetrahydrofolate + NADH + H+ [EC 1.5.1.20, 1.5.1.54]. Catalysed by methylenetetrahydrofolate reductase (NADH) (metF, MTHFR, K00297). Genes: human MTHFR; Arabidopsis MTHFR2, MTHFR1; E. coli metF.
7) CO + 5-Methyltetrahydrofolate => Tetrahydrofolate + Acetyl-CoA. Reaction R02289: 5-Methyltetrahydrofolate + Co(I) corrinoid protein + H+ <=> Methyl-Co(III) corrinoid protein + Tetrahydrofolate [EC 2.1.1.258, 2.1.1.378, 2.1.1.385, 2.1.1.389]. Catalysed by 5-methyltetrahydrofolate corrinoid/iron sulfur protein methyltransferase (acsE, K15023); [methyl-Co(III) glycine betaine-specific corrinoid protein]---tetrahydrofolate methyltransferase (mtgA, K25221); [methyl-Co(III) methoxylated-aromatic-compound-specific corrinoid protein]---tetrahydrofolate methyltransferase (mtvA, K25915); [methyl-Co(III) quaternary-amine-specific corrinoid protein]---tetrahydrofolate methyltransferase (mtqA, K26930). Then: Reaction R08433: Acetyl-CoA + Co(I) corrinoid protein + H+ <=> CO + Methyl-Co(III) corrinoid protein + CoA [EC 2.3.1.169]. Catalysed by acetyl-CoA synthase (acsB, K14138). Alternatively: Reaction R10243: Tetrahydrofolate + Acetyl-CoA <=> 5-Methyltetrahydrofolate + CoA + CO [EC 2.1.1.258, 2.3.1.169]. Catalysed by acetyl-CoA decarbonylase/synthase, CODH/ACS complex subunit delta (cdhD, acsD, K00194); acetyl-CoA decarbonylase/synthase, CODH/ACS complex subunit gamma (cdhE, acsC, K00197); acetyl-CoA synthase (acsB, K14138); 5-methyltetrahydrofolate corrinoid/iron sulfur protein methyltransferase (acsE, K15023).

Incomplete reductive citrate cycle, acetyl-CoA => oxoglutarate (module M00620):
1) Acetyl-CoA => Pyruvate. Reaction R01196 (porA, porB, porD, porC, korA, korB, vorG, por), as in step 1 of module M00173.
2) Pyruvate => Oxaloacetate. Reaction R00344 (PC, pycA, pycB), as in the alternative to steps 2-3 of module M00173.
3) Oxaloacetate => (S)-Malate. Reaction R00342 (mdh), as in step 4 of module M00173.
4) (S)-Malate <=> Fumarate. Reaction R01082 (fumD, fumA, fumB, fumC, fumE), as in step 12 of module M00376.
5) Fumarate <=> Succinate. Reaction R10660: Fumarate + Coenzyme M + Coenzyme B <=> Succinate + Coenzyme M 7-mercaptoheptanoylthreonine-phosphate heterodisulfide [EC 1.3.4.1]. Catalysed by fumarate reductase (CoM/CoB) subunit A (tfrA, K18209); fumarate reductase (CoM/CoB) subunit B (tfrB, K18210).
6) Succinate => Succinyl-CoA. Reaction R00405 (sucD, sucC), as in step 7 of module M00173.
7) Succinyl-CoA => 2-Oxoglutarate. Reaction R01197 (korA, korB, korD, korC), as in step 8 of module M00173.

Phosphate acetyltransferase-acetate kinase pathway, acetyl-CoA => acetate (module M00579):
1) Acetyl-CoA <=> Acetyl phosphate. Reaction R00230: Acetyl-CoA + Orthophosphate <=> CoA + Acetyl phosphate [EC 2.3.1.8]. Catalysed by phosphate acetyltransferase (pta, K00625); phosphate acetyltransferase (pta, K13788); putative phosphotransacetylase (K15024). Genes: E. coli pta.
2) Acetyl phosphate <=> Acetate. Reaction R00315: ATP + Acetate <=> ADP + Acetyl phosphate [EC 2.7.2.1, 2.7.2.15]. Catalysed by acetate kinase (ackA, K00925). Genes: E. coli ackA.

Further reactions:
- 3-Hydroxypropanoate => 3-Hydroxypropionyl-CoA. Reaction R03157: 3-Hydroxypropionyl-CoA + Orthophosphate + ADP <=> 3-Hydroxypropanoate + CoA + ATP [EC 6.2.1.-]. Catalysed by 3-hydroxypropionyl-CoA synthetase (ADP-forming) (K18594).
- Fumarate <=> Succinate. Reaction R13137: Succinate + 2 Ferricytochrome c <=> Fumarate + 2 Ferrocytochrome c [EC 1.3.2.4]. Catalysed by fumarate reductase (cytochrome) (fccA, fcc3, K26318).
- 4-Hydroxybutanoic acid => 4-Hydroxybutyryl-CoA. Reaction R10758: 4-Hydroxybutanoic acid + ATP + CoA <=> 4-Hydroxybutyryl-CoA + ADP + Orthophosphate [EC 6.2.1.56]. Catalysed by 4-hydroxybutyrate---CoA ligase (ADP-forming) (K18593).
- Acetate => Acetyl-CoA. Reaction R00235: ATP + Acetate + CoA <=> AMP + Diphosphate + Acetyl-CoA [EC 6.2.1.1]. Catalysed by acetyl-CoA synthetase (ACSS1_2, acs, K01895). Genes: human ACSS2, ACSS1; budding yeast ACS1, ACS2; Arabidopsis ACS; E. coli acs.

Other orthologs on the map:
- methylenetetrahydrofolate reductase (NADH) small subunit (metV, K25007)
- ion-translocating oxidoreductase complex subunit C (rnfC2, K25008) [EC 7.-.-.-]

Other compounds on the map:
- HCO3- (C00288)

Modules:
- Dicarboxylate-hydroxybutyrate cycle (M00374)
- Hydroxypropionate-hydroxybutylate cycle (M00375)
- Reductive acetyl-CoA pathway (Wood-Ljungdahl pathway) (M00377)
- 3-Hydroxypropionate bi-cycle (M00376)
- Reductive citrate cycle (Arnon-Buchanan cycle) (M00173)
- Incomplete reductive citrate cycle, acetyl-CoA => oxoglutarate (M00620)
- Phosphate acetyltransferase-acetate kinase pathway, acetyl-CoA => acetate (M00579)

Related pathways:
- Carbon fixation by Calvin cycle (map00710)

Cross-references:
- GO: 0015977

References:
- Zarzycki J et al. Identifying the missing steps of the autotrophic 3-hydroxypropionate CO2 fixation cycle in Chloroflexus aurantiacus. Proc Natl Acad Sci U S A 106:21317-22 (2009) doi:10.1073/pnas.0908356106
- Teufel R et al. 3-hydroxypropionyl-coenzyme A dehydratase and acryloyl-coenzyme A reductase, enzymes of the autotrophic 3-hydroxypropionate/4-hydroxybutyrate cycle in the Sulfolobales. J Bacteriol 191:4572-81 (2009) doi:10.1128/JB.00068-09
- Huber H et al. A dicarboxylate/4-hydroxybutyrate autotrophic carbon assimilation cycle in the hyperthermophilic Archaeum Ignicoccus hospitalis. Proc Natl Acad Sci U S A 105:7851-6 (2008) doi:10.1073/pnas.0801043105
- Hugler M et al. Evidence for autotrophic CO2 fixation via the reductive tricarboxylic acid cycle by members of the epsilon subdivision of proteobacteria. J Bacteriol 187:3020-7 (2005) doi:10.1128/JB.187.9.3020-3027.2005
- Seravalli J et al. Rapid kinetic studies of acetyl-CoA synthesis: evidence supporting the catalytic intermediacy of a paramagnetic NiFeC species in the autotrophic Wood-Ljungdahl pathway. Biochemistry 41:1807-19 (2002) doi:10.1021/bi011687i
- Ljungdahl LG. The autotrophic pathway of acetate synthesis in acetogenic bacteria. Annu Rev Microbiol 40:415-50 (1986) PMID:3096193
- PubMed ids linked to this entry: 11827525, 15838028, 18511565, 19429610, 19955419, 3096193
